1-Alkyl-2-acyl-glycerol-P-Etn (cpd36516) in ModelSEED biochemistry

formula C7H14NO7PR2, charge 0; SMILES *COC[C@H](COP(=O)([O-])OCC[NH3+])OC(*)=O

Synonyms: a 2-acyl-O-1-alkyl-sn-glycero-3-phosphoethanolamine; a plasmanylethanolamine; an O-1-alkyl-2-acyl-sn-glycero-3-phosphoethanolamine

MetaCyc 1-Alkyl-2-acyl-glycerol-P-Etn

Formed in:
- CDPethanolamine + 1-Alkyl-2-acyl-glycerol <=> CMP + H+ + 1-Alkyl-2-acyl-glycerol-P-Etn (rxn44250)
- 1-Alkyl-sn-glycero-3-phosphoethanolamine + Organyl-acyl-glycero-phosphocholines <=> 1-Alkyl-sn-glycero-3-phosphocholines + 1-Alkyl-2-acyl-glycerol-P-Etn (rxn60625)
Consumed in:
- O2 + 2 H+ + 2 FERROCYTOCHROME-B5 + 1-Alkyl-2-acyl-glycerol-P-Etn <=> 2 H2O + Alkyl-enyl-acyl-gly-P-EtOH-amines + 2 FERRICYTOCHROME-B5 (rxn46449)